Organism: Haemophilus influenzae (strain ATCC 51907 / DSM 11121 / KW20 / Rd)

Member: Ribulose-phosphate 3-epimerase, gene rpe (HI_0566), UniProt P44756, EC 5.1.3.1
  D-ribulose 5-phosphate = D-xylulose 5-phosphate [RHEA:13677]
  Cofactors: a divalent metal cation
  Function: Catalyzes the reversible epimerization of D-ribulose 5-phosphate to D-xylulose 5-phosphate.
  Evidence for the pathway: by sequence model

Pathway: Carbohydrate degradation in Haemophilus influenzae (strain ATCC 51907 / DSM 11121 / KW20 / Rd).
